Pathway: sulfur metabolism
Organism: Arabidopsis thaliana (Mouse-ear cress)

Class: Energy metabolism

Member: Sulfite oxidase, gene SOX (At3g01910), UniProt Q9S850, EC 1.8.3.1
  sulfite + O2 + H2O = sulfate + H2O2 [RHEA:24600] PMID:11598126
  Cofactors: Mo-molybdopterin
  Location: Peroxisome
